Curated chemical-gene interactions, Comparative Toxicogenomics Database
Organism: Homo sapiens

Interactions in context:
- SULT1A1 gene polymorphism affects the sulfation of the compound (PMID 11739018)
- SULT1A1 protein results in increased sulfation of the compound (PMID 11739018)

Compound: Diiodothyronines (MeSH D004104)
